MNXR130595: alpha-galactosidase

Reaction: alpha-D-galactose (MNXM1364486) + H(+) (MNXM1) + 2-nitrophenol (MNXM3468) = o-Nitrophenyl-alpha-D-galactoside (MNXM165035) + H2O (WATER)
Mass and charge balanced.
Compounds:
- alpha-D-galactose (MNXM1364486; chebi:28061), C6H12O6, charge 0, SMILES OC[C@H]1O[C@H](O)[C@H](O)[C@@H](O)[C@H]1O
- H(+) (MNXM1; mnx:PROTON), H, charge 1, SMILES [H+]
- 2-nitrophenol (MNXM3468; chebi:57703), C6H4NO3, charge -1, SMILES O=[N+]([O-])C1=C([O-])C=CC=C1
- o-Nitrophenyl-alpha-D-galactoside (MNXM165035; sabiorkM:26675), C12H15NO8, charge 0, SMILES O=[N+]([O-])C1=CC=CC=C1O[C@H]1O[C@H](CO)[C@H](O)[C@H](O)[C@H]1O
- H2O (WATER; mnx:WATER), H2O, charge 0, SMILES [H]O[H]
EC numbers: 3.2.1.22 (alpha-galactosidase)

The same reaction in each source database:
- SABIO-RK 11558: H2O + o-Nitrophenyl-alpha-D-galactoside = alpha-D-Galactose + o-Nitrophenol
